Organism: Homo sapiens
Category: Metabolic

## Proteins
Bile salt export pump (ABCB11, O95342); Prostaglandin G/H synthase 1 (PTGS1, P23219); Cytochrome P450 2D6 (CYP2D6, P10635); Cytochrome P450 1A2 (CYP1A2, P05177); Cytochrome P450 1A1 (CYP1A1, P04798); UDP-glucuronosyltransferase 2B4 (UGT2B4, P06133); UDP-glucuronosyltransferase 2B7 (UGT2B7, P16662); UDP-glucuronosyltransferase 1-1 (UGT1A1, P22309)

## Compounds and other labels in the diagram
Carvedilol; Glucuronide

## Description
Carvedilol can be hydroxlated at the 1 position by CYP2D6, CYP1A2, or CYP1A1 to form 1-hydroxypheylcarvedilol; at the 4 position by CYP2D6, CYP2E1, CYP2C9, or CYP3A4 to form 4'-hydroxyphenylcarvedilol; at the 5 position by CYP2D6, CYP2C9, or CYP3A4 to form 5'-hydroxyphenylcarvedilol; and at the 8 position by CYP1A2, CYP3A4, and CYP1A1 to form 8-hydroxycarbazolylcarvedilol. Carvedilol can also be demethylated by CYP2C9, CYP2D6, CYP1A2, or CYP2E1 to form O-desmethylcarvedilol. Carvedilol and its metabolites may undergo further sulfate conjugation or glucuronidation before elimination. Carvedilol can be O-glucuronidated by UGT1A1, UGT2B4, and UGT2B7 to form carvedilol glucuronide. (DrugBank) Reactions associated with Carvedilol are attached as a sub-pathway (Carvedilol Metabolic pathway - Part 1)

## References
PMID 29126136

Pathway: Carvedilol Metabolic pathway - Part 2 (PW125906)